Level of organisation: Individual
Component: process behavior (GO:0007610), action abnormal
Upstream events: Disruption, neurotransmitter release
Downstream events: impaired, Larval development
Taxa (evidence): zebrafish (high)
Life stages: Larvae (high)
Sex: Unspecific

Name: Abnormal, Behavior
Key event 2301, AOP-Wiki

Part of:
- DBDPE-induced inhibition of mitochondrial complex Ⅰ leading to population decline via neurotoxicity and metabotoxicity. (AOP 564, as key event)

How it works:
Behavioral alterations can indicate neurons and locomotor disorders of living organisms.

How it is measured or detected:
Behavior test.